AMBRA1 (Homo sapiens): relations recorded in PathBank
These relations were computed from reaction records, so a cited paper may support only one of the underlying steps.

AMBRA1 catalyses a step that follows the step catalysed by SYNJ1.
AMBRA1 catalyses a step that precedes the step catalysed by PIP5K1A.